Scheme of PKCB driven nuclear localization of Lin28B connected to a TET3‐mediated positive feedback loop
The KRAS/Lin28B axis maintains stemness of pancreatic cancer cells via the let‐7i/TET3 pathway. Yawen Liu, et al. Mol Oncol. 2021 Jan;15(1):262-278. PMC7782082, Fig. 8

Scheme of PKCβ driven nuclear localization of Lin28B connected to a TET3‐mediated positive feedback loop. KRAS promotes nuclear localization of Lin28B by PKCβ, which directly phosphorylates Lin28B. Nuclear Lin28B indirectly elevates TET3 expression by repressing the bioactivity of let‐7i, and increased TET3 can feed back to promote Lin28B expression, which maintains the stemness of PC cells.

Automatic matches of the figure's words to Homo sapiens gene names (unchecked): KRAS, PRKCA, PRKCE, PRKCG, PRKCH, PRKCQ, PRKCB, PRKCD, PRKCI, PRKCZ, PRKD3, LIN28B, TET3
